RHEA:46100: 11-deoxycortisol + 2 reduced [adrenodoxin] + O2 + 2 H(+) = cortisol + 2 oxidized [adrenodoxin] + H2O

Left side:
- 11-deoxycortisol: CHEBI:28324; formula C21H30O4, charge 0; SMILES C[C@]12CCC(=O)C=C1CC[C@@H]1[C@@H]2CC[C@@]2(C)[C@H]1CC[C@]2(O)C(=O)CO
- O2 [dioxygen]: CHEBI:15379; formula O2, charge 0; SMILES O=O
- 2 x reduced [adrenodoxin]: GENERIC:9998; reactive part [2Fe-2S](1+) (CHEBI:33738)
- 2 x H(+) [hydron]: CHEBI:15378; formula H, charge 1; SMILES [H+]
Right side:
- cortisol: CHEBI:17650; formula C21H30O5, charge 0; SMILES C[C@]12CCC(=O)C=C1CC[C@@H]1[C@@H]2[C@@H](O)C[C@@]2(C)[C@H]1CC[C@]2(O)C(=O)CO
- H2O [water]: CHEBI:15377; formula H2O, charge 0; SMILES O
- 2 x oxidized [adrenodoxin]: GENERIC:9999; reactive part [2Fe-2S](2+) (CHEBI:33737)
Reaction SMILES (left to right): [H][C@@]12CCC3=CC(=O)CC[C@]3(C)[C@@]1([H])CC[C@@]1(C)[C@@]2([H])CC[C@]1(O)C(=O)CO.S1[Fe]S[Fe+]1.S1[Fe]S[Fe+]1.O=O.[H+].[H+]>>[H][C@@]12CC[C@](O)(C(=O)CO)[C@@]1(C)C[C@H](O)[C@@]1([H])[C@@]2([H])CCC2=CC(=O)CC[C@@]21C.S1[Fe+]S[Fe+]1.S1[Fe+]S[Fe+]1.[H]O[H]
Status: approved, chemically balanced.
Gene Ontology function: GO:0004507 steroid 11-beta-monooxygenase activity
Cross-references: MetaCyc RXN66-357
Specific form of: a steroid + 2 reduced [adrenodoxin] + O2 + 2 H(+) = an 11beta-hydroxysteroid + 2 oxidized [adrenodoxin] + H2O (RHEA:15629)

Enzymes curated in Swiss-Prot (12 proteins, 9 organisms):
- Homo sapiens (Human): CYP11B1, Cytochrome P450 11B1, mitochondrial (P15538; physiological direction left-to-right; experimental; PMID:12530636, PMID:1775135, PMID:18215163, PMID:23322723, PMID:23685396, PMID:29277707); CYP11B2, Cytochrome P450 11B2, mitochondrial (P19099; physiological direction left-to-right; experimental; PMID:11856349, PMID:12530636, PMID:1775135, PMID:23322723)
- Rattus norvegicus (Rat): Cyp11b1, Cytochrome P450 11B1, mitochondrial (P15393; physiological direction left-to-right; experimental; PMID:1562515); Cyp11b2, Cytochrome P450 11B2, mitochondrial (P30099; physiological direction left-to-right; experimental; PMID:1562515)
- Bos taurus (Bovine): CYP11B1, Cytochrome P450 11B1, mitochondrial (P15150; physiological direction left-to-right; by similarity)
- Cavia porcellus (Guinea pig): CYP11B1, Cytochrome P450 11B1, mitochondrial (Q64408; physiological direction left-to-right; by similarity)
- Mesocricetus auratus (Golden hamster): CYP11B1, Cytochrome P450 11B1, mitochondrial (P97720; physiological direction left-to-right; by similarity); CYP11B2, Cytochrome P450 11B2, mitochondrial (Q64658; physiological direction left-to-right; by similarity)
- Mus musculus (Mouse): Cyp11b2, Cytochrome P450 11B2, mitochondrial (P15539; physiological direction left-to-right; by similarity)
- Ovis aries (Sheep): CYP11B1, Cytochrome P450 11B1, mitochondrial (P51663; physiological direction left-to-right; by similarity)
- Papio hamadryas ursinus (Chacma baboon): CYP11B1, Cytochrome P450 11B1, mitochondrial (Q29527; physiological direction left-to-right; by similarity)
- Sus scrofa (Pig): CYP11B1, Cytochrome P450 11B1, mitochondrial (Q29552; physiological direction left-to-right; by similarity)

Literature: PMID:11856349, PMID:23322723, PMID:23685396, PMID:29277707, PMID:1518866, PMID:1775135, PMID:1562515, PMID:18215163, PMID:12530636
